Mechanism showing different metabolites acting on various signals of chronic kidney disease pathway
A comprehensive review on indigenous therapeutic approaches in kidney care using Ayush medicine. Rabea Niharika, et al. Front Pharmacol. 2026 Jan 30;16(NA). PMC12903127, F3

Mechanism showing different metabolites acting on various signals of chronic kidney disease pathway. The image illustrates how various metabolites are responsible for reducing chronic kidney disease in the human body. Metabolites act upon pathways that cause renal fibrosis, proteinuria, oxidative stress, nephron loss, hypertension, etc. The numerical in the figure denotes the following Metabolites, 1) Acacia Senegal (L.) Britton, Daucus carota L., Crocus sativus L., Cucumis melo L.; 2) Apium graveolens L., Cichorium intybus L, Coriandrum sativum L., Punica granatum L., Puerarin, Genkwanin; 3) Asparagus racemosus Willd., Gymnema sylvestre (Retz.) R. Br. ex Sm.; 4) Acacia Senegal (L.) Britton, Acorus calamus L., Aegle marmelos (L) Correa., Asparagus racemosus Willd., Azadirachta indica A. Juss. ; 5) Hibiscus Sabdariffa L., Nelumbo nucifera Gaertn., Sesamum indicum L., Boswellia serrata Roxb. Ex Colebr. ; 6) Allium sativum L.; 7) Gymnema sylvestre (Retz.) R. Br. ex Sm
